Pathway figure: Amphiphilic Cationic Triscyclometalated Iridium(III) Complex–Peptide Hybrids Induce Paraptosis-like Cell Death of Cancer Cells via an Intracellular Ca2+-Dependent Pathway
Paper: Amphiphilic Cationic Triscyclometalated Iridium(III) Complex–Peptide Hybrids Induce Paraptosis-like Cell Death of Cancer Cells via an Intracellular Ca2+-Dependent Pathway. Kenta Yokoi, et al. ACS Omega. 2020 Mar 31;5(12):6983-7001. PMC7114882, F12

Caption: . Our Assumption on the Complexation of 4 with Ca2+-CaM.
